A human disease entry

Genes:
(ARMD1) HMCN1 (hemicentin 1)
(ARMD1) CFHR1 (complement factor H related 1)
(ARMD1) CFHR3 (complement factor H related 3)
(ARMD2) ABCA4 (ATP binding cassette subfamily A member 4)
(ARMD3) FBLN5 (fibulin 5)
(ARMD4) CFH (complement factor H)
(ARMD5) ERCC6 (ERCC excision repair 6, chromatin remodeling factor)
(ARMD6) RAX2 (retina and anterior neural fold homeobox 2)
(ARMD7) HTRA1 (HtrA serine peptidase 1)
(ARMD8) ARMS2 (age-related maculopathy susceptibility 2)
(ARMD9) C3 (complement C3)
(ARMD10) TLR4 (toll like receptor 4)
(ARMD11) CST3 (cystatin C)
(ARMD12) CX3CR1 (C-X3-C motif chemokine receptor 1)
(ARMD13) CFI (complement factor I)
(ARMD14) C2 (complement C2)
(ARMD14) CFB (complement factor B)
(ARMD15) C9 (complement C9)

Pathways:
Complement and coagulation cascades (hsa04610)
Toll-like receptor signaling pathway (hsa04620)
Necroptosis (hsa04217)

Networks:
Complement cascade (nt06513)
TLR signaling (nt06517)
Necroptosis (nt06527)
Efferocytosis (nt06535)

Drugs:
Bevacizumab
Aflibercept
Verteporfin
Ranibizumab
Brolucizumab
Faricimab
Avacincaptad pegol sodium

Name of this disease: Age-related macular degeneration
KEGG disease H00821
Category: Nervous system disease

Macular degeneration is the physical breakdown of the central portion of the retina called the macula. Age-related macular degeneration (AMD/ARMD) is the leading cause of blindness. AMD is a complex disease caused by the combination of genetic predisposition and environmental factors. Using genome linkage scan and association studies, multiple potentially causative genes have been identified. In AMD, there are two phenotypes, atrophic/ dry and neovascular/ wet. The former is characterized by the geographic atrophy due to death of retinal pigment epithelium, and the latter is usually characterized by the abnormal growth of new blood vessels under the macula, which causes severe loss of vision. While wet AMD can be treated by the inhibition of vascular endothelial growth factor or photodynamic therapy, so far there are no available treatments for dry AMD.

Classification:
Human diseases in ICD-11 classification > 09 Diseases of the visual system > Disorders of the eyeball posterior segment > Disorders of the retina > 9B75  Macular disorders
Pathway-based classification of diseases > Cellular processes > nt06535  Efferocytosis
Pathway-based classification of diseases > Cellular processes > nt06527  Necroptosis
Pathway-based classification of diseases > Immune system > nt06513  Complement cascade
Pathway-based classification of diseases > Immune system > nt06517  TLR signaling

Comment:
A haplotype carrying deletion of the complement factor H-related genes CFHR1 and CFHR3 is also associated with reduced risk of ARMD.

Cross-references:
ICD-11: 9B75.0
MeSH: D008268
OMIM: 603075 153800 608895 610698 613761 613757 610149 613778 611378 611488 611953 613784 615439 615489 615591

References:
Montezuma SR et al. Review of genetics in age related macular degeneration. Semin Ophthalmol 22:229-40 (2007) doi:10.1080/08820530701745140
Virgili G and Bini A. Laser photocoagulation for neovascular age-related macular degeneration. Cochrane Database Syst Rev CD004763 (2007) doi:10.1002/14651858.CD004763.pub2
Schultz DW et al. Analysis of the ARMD1 locus: evidence that a mutation in HEMICENTIN-1 is associated with age-related macular degeneration in a large family. Hum Mol Genet 12:3315-23 (2003) PMID:14570714 [HMCN1]
Hughes AE et al. A common CFH haplotype, with deletion of CFHR1 and CFHR3, is associated with lower risk of age-related macular degeneration. Nat Genet 38:1173-7 (2006) PMID:16998489 [CFHR1 CFHR3, reduced risk]
Allikmets R et al. Mutation of the Stargardt disease gene (ABCR) in age-related macular degeneration. Science 277:1805-7 (1997) PMID:9295268 [ABCA4]
Stone EM et al. Missense variations in the fibulin 5 gene and age-related macular degeneration. N Engl J Med 351:346-53 (2004) PMID:15269314 [FBLN5]
Klein RJ et al. Complement factor H polymorphism in age-related macular degeneration. Science 308:385-9 (2005) PMID:15761122 [CFH]
Tuo J et al. Synergic effect of polymorphisms in ERCC6 5' flanking region and complement factor H on age-related macular degeneration predisposition. Proc Natl Acad Sci U S A 103:9256-61 (2006) PMID:16754848 [ERCC6]
Wang QL et al. QRX, a novel homeobox gene, modulates photoreceptor gene expression. Hum Mol Genet 13:1025-40 (2004) PMID:15028672 [RAX2]
Dewan A et al. HTRA1 promoter polymorphism in wet age-related macular degeneration. Science 314:989-92 (2006) PMID:17053108 [HTRA1]
Rivera A et al. Hypothetical LOC387715 is a second major susceptibility gene for age-related macular degeneration, contributing independently of complement factor H to disease risk. Hum Mol Genet 14:3227-36 (2005) PMID:16174643 [ARMS2]
Yates JR et al. Complement C3 variant and the risk of age-related macular degeneration. N Engl J Med 357:553-61 (2007) PMID:17634448 [C3]
Zareparsi S et al. Toll-like receptor 4 variant D299G is associated with susceptibility to age-related macular degeneration. Hum Mol Genet 14:1449-55 (2005) PMID:15829498 [TLR4]
Zurdel J et al. CST3 genotype associated with exudative age related macular degeneration. Br J Ophthalmol 86:214-9 (2002) PMID:11815350 [CST3]
Tuo J et al. The involvement of sequence variation and expression of CX3CR1 in the pathogenesis of age-related macular degeneration. FASEB J 18:1297-9 (2004) PMID:15208270 [CX3CR1]
van de Ven JP et al. A functional variant in the CFI gene confers a high risk of age-related macular degeneration. Nat Genet 45:813-7 (2013) PMID:23685748 [CFI]
Gold B et al. Variation in factor B (BF) and complement component 2 (C2) genes is associated with age-related macular degeneration. Nat Genet 38:458-62 (2006) PMID:16518403 [C2 CFB]
Seddon JM et al. Rare variants in CFI, C3 and C9 are associated with high risk of advanced age-related macular degeneration. Nat Genet 45:1366-70 (2013) PMID:24036952 [C9]
